The Tetratricopeptide Repeat (Tpr1) Family (TC 8.A.13)
======================================================

Transporter Classification Database family. Class 8: Accessory Factors Involved in Transport; subclass 8.A: Auxiliary transport proteins. 1 transport systems.

8.A.13.1.1  Tpr1 tetratricopeptide repeat protein Yeast Tpr1 of Schizosaccharomyces pombe
Protein: tpr1 (O42668) - Tetratricopeptide repeat protein 1 - Schizosaccharomyces pombe (strain 972 / ATCC 24843) (Fission yeast) - 1 TMS - Membrane / Single-pass type I membrane protein
PMIDs: 10471809, 11859360, 18257517
Pfam: PF00515